# hypothetical protein (PA1935)

Organism: Pseudomonas aeruginosa PAO1
Location: Cytoplasmic
Specific function: ATP binding, hydrolase activity